Molecular anticancer mechanisms of PPs
Natural Polyphyllins (I, II, D, VI, VII) Reverses Cancer Through Apoptosis, Autophagy, Mitophagy, Inflammation, and Necroptosis. Bashir Ahmad, et al. Onco Targets Ther. 2021;14:1821-1841. PMC7956893, F1

Molecular anticancer mechanisms of PPs. (A) In cancer cells, PPD, PPI, II, VI, and VII induce ROS generation, inhibit MMP, upregulate Bax, Bak, Bim, and tBid, and downregulate Bcl-2 and Bcl-xl, resulting in mitochondrial membrane permeability, allowing Cyt-c and AIF to enter the cytoplasm from the mitochondria. When Cyt-c and AIF accumulate in the cytoplasm, they cause the activation of caspase-3, caspase-9, and PARTP, leading to cell apoptosis. (B) In mitochondrial-independent pathway, PPII, VI, and VII upregulate FAS, DR3, and DR5 and downregulate DcR3, which further activate caspase-8, caspase-3, and PARO and cause cancer cell apoptosis. (C) In the STAT3 pathway, PPI and PPVII downregulate the Malat1 and IL-6 activation of STAT3 and cause apoptosis. (D) In the Wnt/β-catenin pathway, PPI inhibits Wnt5A, GSk-3B, and β-catenin and its translocation into the nucleus, leading to cell apoptosis.

Automatic matches of the figure's words to Homo sapiens gene names (unchecked): FAS, GSK3B, CTNNB1, MALAT1, STAT3, IL6
